Category: InsR;Kinase
Organism: Homo sapiens
Source: Surfaceome, subclasses

Members (3):
1. IGF1R, INSR, INSRR